ath-miR163
Arabidopsis thaliana, miRTarBase

Repressed targets (6):
- AT3G44870, S-adenosyl-L-methionine-dependent methyltransferases superfamily protein: Microarray, Northern blot, qRT-PCR (Functional MTI (Weak)), PMID 20110261
- AT1G66690, S-adenosyl-L-methionine-dependent methyltransferases superfamily protein: Degradome (Functional MTI (Weak)), PMID 18542052
- AT1G15125, S-adenosyl-L-methionine-dependent methyltransferases superfamily protein: Degradome (Functional MTI (Weak)), PMID 18472421
- AT1G66720, S-adenosyl-L-methionine-dependent methyltransferases superfamily protein: Degradome (Functional MTI (Weak)), PMID 18542052
- PXMT1, S-adenosyl-L-methionine-dependent methyltransferases superfamily protein: Chromatin immunoprecipitation, Cleaved amplified polymorphic sequences, qRT-PCR, Western blot (Functional MTI), PMID 28167951
- FAMT, farnesoic acid carboxyl-O-methyltransferase: Chromatin immunoprecipitation, Cleaved amplified polymorphic sequences, qRT-PCR, Western blot (Functional MTI), PMID 28167951
